Reaction: CMP (MNXM1103302) + Phosphatidylethanolamine (homo sapiens, C16:0, C18:1) (MNXM147589) = CDP-ethanolamine (MNXM1103456) + Diacylglycerol (homo sapiens, C16:0, C18:1) cytosol (MNXM145898)
Not balanced or not checked.

The same reaction in each source database:
- BiGG: CMP C9H12N3O8P + H+ + Phosphatidylethanolamine (homo sapiens, C16:0, C18:1) = CDPethanolamine C11H19N4O11P2 + Diacylglycerol (homo sapiens, C16:0, C18:1) cytosol

Names: Ethanolamine phosphotransferase (C16:0,C18:1)

Source identifiers: BiGG CEPTE_16_0_18_1
MetaNetX MNXR96614
